# Q6P5S8
Organism: Homo sapiens

Complexes listed under this subunit:
- A8K008 x2, Q6P5S8 x2 [PDB; PDB:6ugv, PDB:6ugu, PDB:6ugt, PDB:6ugs]